PSMC3: innate immunity interactions
Curated in InnateDB. Organism: Homo sapiens.

PSMC3 interacts with Jkamp (physical association). anti tag coimmunoprecipitation, epithelial cell, embryonic kidney cell line, PMID 19269966
PSMC3 interacts with TRAF6 (physical association). tandem affinity purification, PMID 14743216; anti tag coimmunoprecipitation, embryonic kidney cell line, PMID 14743216; affinity chromatography technology, PMID 14743216
TRAF4 physically interacts with PSMC3 (physical interaction). two hybrid, PMID 16969126
ZFAND2B interacts with PSMC3 (physical association). anti tag coimmunoprecipitation, epithelial cell, embryonic kidney cell line, PMID 26186194